pyrimidine metabolism (BRENDA pathway; reactions matched in BKMS-react)

- dCMP deaminase (EC 3.5.4.12) [Homo sapiens DCTD; Mus musculus Dctd; Saccharomyces cerevisiae S288C DCD1]; cytidine deaminase (EC 3.5.4.5) [Homo sapiens CDA; Mus musculus Cda; Saccharomyces cerevisiae S288C CDD1; Escherichia coli K-12 cdd; Arabidopsis thaliana CDA1, CDA2, CDA3, CDA5, CDA6, CDA7, CDA8; Bacillus subtilis subsp. subtilis str. 168 cdd]: 2'-deoxycytidine + H2O = 2'-deoxyuridine + NH3
   note: natural substrates
   ids: KEGG R02485; MetaCyc CYTIDEAM-RXN; SABIO-RK 364; BRENDA BR22735
- orotidine-5'-phosphate decarboxylase (EC 4.1.1.23) [Homo sapiens UMPS; Mus musculus Umps; Saccharomyces cerevisiae S288C URA3; Escherichia coli K-12 pyrF; Arabidopsis thaliana PYRE-F; Bacillus subtilis subsp. subtilis str. 168 pyrF]: orotidine 5'-phosphate = UMP + CO2
   note: natural substrates
   ids: KEGG R00965; MetaCyc OROTPDECARB-RXN; SABIO-RK 463; BRENDA BR284
- orotate phosphoribosyltransferase (EC 2.4.2.10) [Homo sapiens UMPS; Mus musculus Umps; Saccharomyces cerevisiae S288C URA5, URA10; Escherichia coli K-12 pyrE; Arabidopsis thaliana PYRE-F; Bacillus subtilis subsp. subtilis str. 168 pyrE]: orotidine 5'-phosphate + diphosphate = orotate + 5-phospho-alpha-D-ribose 1-diphosphate
   note: natural substrates
   ids: KEGG R01870; MetaCyc OROPRIBTRANS-RXN; SABIO-RK 401; BRENDA BR44268
- thymidylate synthase (EC 2.1.1.45) [Homo sapiens TYMS; Mus musculus Tyms; Saccharomyces cerevisiae S288C CDC21; Escherichia coli K-12 thyA; Arabidopsis thaliana THY-1, THY-2; Bacillus subtilis subsp. subtilis str. 168 thyA1, thyA2]: 5,10-methylenetetrahydrofolate + dUMP = dihydrofolate + dTMP
   note: natural substrates
   ids: KEGG R02101; MetaCyc THYMIDYLATESYN-RXN; SABIO-RK 88; BRENDA BR43900,BS319728
- thymidylate synthase (FAD) (EC 2.1.1.148): 5,10-methylenetetrahydrofolate + dUMP + FADH2 = dTMP + tetrahydrofolate + FAD
   note: natural substrates
   ids: BRENDA BS354165
- aspartate carbamoyltransferase (EC 2.1.3.2) [Homo sapiens CAD; Mus musculus Cad; Saccharomyces cerevisiae S288C URA2; Escherichia coli K-12 pyrB; Arabidopsis thaliana PYRB; Bacillus subtilis subsp. subtilis str. 168 pyrB]: carbamoyl phosphate + L-aspartate = phosphate + N-carbamoyl-L-aspartate
   note: natural substrates
   ids: KEGG R01397; MetaCyc ASPCARBTRANS-RXN; SABIO-RK 398; BRENDA BR43949
- pyrimidine-nucleoside phosphorylase (EC 2.4.2.2) [Escherichia coli K-12 ppnP; Bacillus subtilis subsp. subtilis str. 168 pdp]; uridine phosphorylase (EC 2.4.2.3) [Homo sapiens UPP1, UPP2; Mus musculus Upp1, Upp2; Escherichia coli K-12 udp]; thymidine phosphorylase (EC 2.4.2.4) [Homo sapiens TYMP; Mus musculus Tymp; Escherichia coli K-12 deoA]: thymidine + phosphate = thymine + 2-deoxy-alpha-D-ribose 1-phosphate
   note: natural substrates
   ids: KEGG R01570; MetaCyc THYM-PHOSPH-RXN; SABIO-RK 79; BRENDA BR47547,BS355326
- thymidine kinase (EC 2.7.1.21) [Homo sapiens TK1, TK2; Mus musculus Tk1, Tk2; Escherichia coli K-12 tdk; Arabidopsis thaliana TK1A, TK1B; Bacillus subtilis subsp. subtilis str. 168 tdk]; deoxycytidine kinase (EC 2.7.1.74) [Homo sapiens DCK, TK2; Mus musculus Dck, Tk2; Bacillus subtilis subsp. subtilis str. 168 dck]; 2'-deoxyadenosine kinase (EC 2.7.1.76) [Homo sapiens DCK, DGUOK; Mus musculus Dck, Dguok; Bacillus subtilis subsp. subtilis str. 168 dck]; nucleoside phosphotransferase (EC 2.7.1.77) [Homo sapiens NT5C2; Mus musculus Nt5c2]; dTMP kinase (EC 2.7.4.9) [Homo sapiens DTYMK; Mus musculus Dtymk; Saccharomyces cerevisiae S288C CDC8; Escherichia coli K-12 tmk; Arabidopsis thaliana ZEU1; Bacillus subtilis subsp. subtilis str. 168 tmk]; deoxyguanosine kinase (EC 2.7.1.113) [Homo sapiens DCK, DGUOK; Mus musculus Dck, Dguok; Bacillus subtilis subsp. subtilis str. 168 dgk]; deoxynucleoside kinase (EC 2.7.1.145): ATP + thymidine = ADP + dTMP
   note: natural substrates
   ids: KEGG R01567; MetaCyc THYKI-RXN; SABIO-RK 90; BRENDA BR47761
- thymidine kinase (EC 2.7.1.21) [Homo sapiens TK1, TK2; Mus musculus Tk1, Tk2; Escherichia coli K-12 tdk; Arabidopsis thaliana TK1A, TK1B; Bacillus subtilis subsp. subtilis str. 168 tdk]; T2-induced deoxynucleotide kinase (EC 2.7.4.12); (deoxy)nucleoside-phosphate kinase (EC 2.7.4.13); thiamine-phosphate kinase (EC 2.7.4.16) [Escherichia coli K-12 thiL; Bacillus subtilis subsp. subtilis str. 168 thiL]; adenylate kinase (EC 2.7.4.3) [Homo sapiens AK1, AK2, AK5, AK6, AK7, AK8; Mus musculus Ak1, Ak2, Ak5, Ak6, Ak7, Ak8; Saccharomyces cerevisiae S288C ADK1, FAP7; Escherichia coli K-12 adk; Arabidopsis thaliana ADK, At5g47840, ADK2, ADK1, At5g35170, At2g39270, AAK6, At3g01820; Bacillus subtilis subsp. subtilis str. 168 adk]; nucleoside-phosphate kinase (EC 2.7.4.4) [Homo sapiens AK1, AK4, AK9; Mus musculus Ak1, Ak4, Ak9]; guanylate kinase (EC 2.7.4.8) [Homo sapiens GUK1; Mus musculus Guk1; Saccharomyces cerevisiae S288C GUK1; Escherichia coli K-12 gmk; Arabidopsis thaliana GK-1, GK-2, GK3; Bacillus subtilis subsp. subtilis str. 168 gmk]; dTMP kinase (EC 2.7.4.9) [Homo sapiens DTYMK; Mus musculus Dtymk; Saccharomyces cerevisiae S288C CDC8; Escherichia coli K-12 tmk; Arabidopsis thaliana ZEU1; Bacillus subtilis subsp. subtilis str. 168 tmk]: ATP + thiamine phosphate = ADP + thiamine diphosphate
   note: natural substrates
   ids: KEGG R00617,R02094; MetaCyc DTMPKI-RXN,THI-P-KIN-RXN; SABIO-RK 1007,14622,91; BRENDA BR47844,BR48076
- CTP synthase (glutamine hydrolysing) (EC 6.3.4.2) [Homo sapiens CTPS1, CTPS2; Mus musculus Ctps1, Ctps2; Saccharomyces cerevisiae S288C URA7, URA8; Escherichia coli K-12 pyrG; Bacillus subtilis subsp. subtilis str. 168 pyrG]: ATP + UTP + L-Glutamine + H2O <=> ADP + Orthophosphate + CTP + L-Glutamate
   note: two-step reaction (see R00256+R00571); natural substrates
   ids: KEGG R00573; MetaCyc CTPSYN-RXN; SABIO-RK 459; BRENDA BR48389
- dihydropyrimidinase (EC 3.5.2.2) [Homo sapiens DPYS; Mus musculus Dpys; Arabidopsis thaliana PYD2]: beta-ureidoisobutyrate = dihydrothymine + H2O
   note: natural substrates
   ids: MetaCyc RXN-11211; SABIO-RK 514; BRENDA BS140727
- dihydroorotate dehydrogenase (quinone) (EC 1.3.5.2) [Homo sapiens DHODH; Mus musculus Dhodh; Escherichia coli K-12 pyrD; Arabidopsis thaliana PYRD]: (S)-dihydroorotate + ubiquinone = orotate + ubiquinol
   note: natural substrates
   ids: MetaCyc RXN0-6491; SABIO-RK 7221; BRENDA BS258665,BS460363
- ribonucleoside-diphosphate reductase (EC 1.17.4.1) [Homo sapiens RRM1, RRM2B, RRM2; Mus musculus Rrm1, Rrm2b, Rrm2; Saccharomyces cerevisiae S288C RNR1, RNR2, RNR3, RNR4; Escherichia coli K-12 nrdA, nrdB, nrdE, nrdF; Arabidopsis thaliana RNR2B, RNR1, RNR2A, TSO2; Bacillus subtilis subsp. subtilis str. 168 nrdEB, nrdE, nrdF, yosP]; ribonucleoside-triphosphate reductase (thioredoxin) (EC 1.17.4.2): CDP + reduced thioredoxin = dCDP + oxidized thioredoxin + H2O
   note: natural substrates
   ids: KEGG R02024; MetaCyc CDPREDUCT-RXN; SABIO-RK 240; BRENDA BS287792
- ribonucleoside-diphosphate reductase (EC 1.17.4.1) [Homo sapiens RRM1, RRM2B, RRM2; Mus musculus Rrm1, Rrm2b, Rrm2; Saccharomyces cerevisiae S288C RNR1, RNR2, RNR3, RNR4; Escherichia coli K-12 nrdA, nrdB, nrdE, nrdF; Arabidopsis thaliana RNR2B, RNR1, RNR2A, TSO2; Bacillus subtilis subsp. subtilis str. 168 nrdEB, nrdE, nrdF, yosP]; ribonucleoside-triphosphate reductase (thioredoxin) (EC 1.17.4.2): UDP + reduced thioredoxin = dUDP + oxidized thioredoxin + H2O
   note: natural substrates, generic
   ids: KEGG R02018; MetaCyc UDPREDUCT-RXN; BRENDA BS287795
- nucleoside-diphosphate kinase (EC 2.7.4.6) [Homo sapiens CMPK2, AK1, AK4, AK5, AK7, AK8, AK9, CMPK1, NME6, NME1, NME2, NME3; Mus musculus Cmpk2, Ak1, Ak4, Ak5, Ak7, Ak8, Ak9, Cmpk1, Nme6, Nme1, Nme2, Nme3; Saccharomyces cerevisiae S288C YNK1; Escherichia coli K-12 ndk; Arabidopsis thaliana NDK1, NDPK2, NDPK3, NDK4, At1g17410; Bacillus subtilis subsp. subtilis str. 168 ndk]: ATP + dTDP = ADP + dTTP
   note: natural substrates
   ids: KEGG R02093; MetaCyc DTDPKIN-RXN; SABIO-RK 423; BRENDA BS358250
- beta-ureidopropionase (EC 3.5.1.6) [Homo sapiens UPB1; Mus musculus Upb1; Arabidopsis thaliana PYD3]: 2-methyl-N-carbamoyl-beta-alanine + H2O = 2-methyl-beta-alanine + CO2 + NH3
   note: natural substrates
   ids: KEGG R04666; MetaCyc RXN-11210; BRENDA BS370777
- ribonucleoside-triphosphate reductase (formate) (EC 1.1.98.6) [Escherichia coli K-12 nrdD]: CTP + formate = dCTP + CO2 + H2O
   note: natural substrates
   ids: MetaCyc RXN0-723; BRENDA BS439364
- ribonucleoside-triphosphate reductase (formate) (EC 1.1.98.6) [Escherichia coli K-12 nrdD]: UTP + formate = dUTP + CO2 + H2O
   note: natural substrates
   ids: MetaCyc RXN0-724; BRENDA BS439976
- (R)-3-amino-2-methylpropionate-pyruvate transaminase (EC 2.6.1.40) [Homo sapiens AGXT2; Mus musculus Agxt2]: (R)-3-amino-2-methylpropanoate + pyruvate = 2-methyl-3-oxopropanoate + L-alanine
   note: natural substrates
   ids: KEGG R02050; BRENDA BR47992
- dihydroorotate dehydrogenase (NAD+) (EC 1.3.1.14) [Bacillus subtilis subsp. subtilis str. 168 pyrD]: dihydroorotate + NAD+ = orotate + NADH + H+
   note: natural substrates
   ids: BRENDA BS370137
- pyrimidine-nucleoside phosphorylase (EC 2.4.2.2) [Escherichia coli K-12 ppnP; Bacillus subtilis subsp. subtilis str. 168 pdp]; uridine phosphorylase (EC 2.4.2.3) [Homo sapiens UPP1, UPP2; Mus musculus Upp1, Upp2; Escherichia coli K-12 udp]; thymidine phosphorylase (EC 2.4.2.4) [Homo sapiens TYMP; Mus musculus Tymp; Escherichia coli K-12 deoA]: 2'-deoxyuridine + phosphate = uracil + 2-deoxy-alpha-D-ribose 1-phosphate
   note: natural substrates
   ids: KEGG R02484; MetaCyc URA-PHOSPH-RXN; SABIO-RK 511; BRENDA BR47487,BS354611
- thymidine kinase (EC 2.7.1.21) [Homo sapiens TK1, TK2; Mus musculus Tk1, Tk2; Escherichia coli K-12 tdk; Arabidopsis thaliana TK1A, TK1B; Bacillus subtilis subsp. subtilis str. 168 tdk]; deoxycytidine kinase (EC 2.7.1.74) [Homo sapiens DCK, TK2; Mus musculus Dck, Tk2; Bacillus subtilis subsp. subtilis str. 168 dck]; 2'-deoxyadenosine kinase (EC 2.7.1.76) [Homo sapiens DCK, DGUOK; Mus musculus Dck, Dguok; Bacillus subtilis subsp. subtilis str. 168 dck]; deoxyguanosine kinase (EC 2.7.1.113) [Homo sapiens DCK, DGUOK; Mus musculus Dck, Dguok; Bacillus subtilis subsp. subtilis str. 168 dgk]; deoxynucleoside kinase (EC 2.7.1.145): 2'-deoxyuridine + ATP = 2'-deoxyuridine 5'-phosphate + ADP
   note: natural substrates
   ids: KEGG R02099; MetaCyc DURIDKI-RXN; SABIO-RK 500; BRENDA BS353774
- orotate phosphoribosyltransferase (EC 2.4.2.10) [Homo sapiens UMPS; Mus musculus Umps; Saccharomyces cerevisiae S288C URA5, URA10; Escherichia coli K-12 pyrE; Arabidopsis thaliana PYRE-F; Bacillus subtilis subsp. subtilis str. 168 pyrE]; uracil phosphoribosyltransferase (EC 2.4.2.9) [Saccharomyces cerevisiae S288C FUR1; Escherichia coli K-12 upp; Arabidopsis thaliana UKL3, UKL4, UKL5, UPP; Bacillus subtilis subsp. subtilis str. 168 pyrR, upp]: UMP + diphosphate = uracil + 5-phospho-alpha-D-ribose 1-diphosphate
   note: natural substrates
   ids: KEGG R00966; MetaCyc URACIL-PRIBOSYLTRANS-RXN; SABIO-RK 10227,86; BRENDA BR47535
- UMP/CMP kinase (EC 2.7.4.14) [Homo sapiens CMPK2, CMPK1; Mus musculus Cmpk2, Cmpk1; Saccharomyces cerevisiae S288C URA6; Arabidopsis thaliana UMK1, UMK2, UMK3]; UMP kinase (EC 2.7.4.22) [Escherichia coli K-12 pyrH; Arabidopsis thaliana PUMPKIN; Bacillus subtilis subsp. subtilis str. 168 pyrH]; (d)CMP kinase (EC 2.7.4.25) [Escherichia coli K-12 cmk; Bacillus subtilis subsp. subtilis str. 168 cmk]; nucleoside-phosphate kinase (EC 2.7.4.4) [Homo sapiens AK1, AK4, AK9; Mus musculus Ak1, Ak4, Ak9]; guanylate kinase (EC 2.7.4.8) [Homo sapiens GUK1; Mus musculus Guk1; Saccharomyces cerevisiae S288C GUK1; Escherichia coli K-12 gmk; Arabidopsis thaliana GK-1, GK-2, GK3; Bacillus subtilis subsp. subtilis str. 168 gmk]: ATP + UMP = ADP + UDP
   note: natural substrates
   ids: KEGG R00158; MetaCyc RXN-12002; SABIO-RK 201; BRENDA BR48071
- dihydropyrimidine dehydrogenase (NAD+) (EC 1.3.1.1) [Escherichia coli K-12 preA, preT]; dihydropyrimidine dehydrogenase (NADP+) (EC 1.3.1.2) [Homo sapiens DPYD; Mus musculus Dpyd; Arabidopsis thaliana PYD1]: thymine + NADPH + H+ = dihydrothymine + NADP+
   note: natural substrates
   ids: MetaCyc RXN-11209; SABIO-RK 476; BRENDA BS231909
-  (EC 3.6.1); (d)CTP diphosphatase (EC 3.6.1.65) [Escherichia coli K-12 nudG]; ATP diphosphatase (EC 3.6.1.8) [Escherichia coli K-12 mazG]; nucleotide diphosphatase (EC 3.6.1.9) [Homo sapiens ASMTL, ENPP1, ENPP3, NUDT15; Mus musculus Enpp1, Enpp3, Nudt15; Saccharomyces cerevisiae S288C NPP1, NPP2, YOR111W; Escherichia coli K-12 yhdE, nudI; Bacillus subtilis subsp. subtilis str. 168 maf]: CTP + H2O = CMP + diphosphate
   note: natural substrates
   ids: KEGG R00515; MetaCyc RXN0-383; SABIO-RK 454; BRENDA BR50549
- nucleoside-diphosphate kinase (EC 2.7.4.6) [Homo sapiens CMPK2, AK1, AK4, AK5, AK7, AK8, AK9, CMPK1, NME6, NME1, NME2, NME3; Mus musculus Cmpk2, Ak1, Ak4, Ak5, Ak7, Ak8, Ak9, Cmpk1, Nme6, Nme1, Nme2, Nme3; Saccharomyces cerevisiae S288C YNK1; Escherichia coli K-12 ndk; Arabidopsis thaliana NDK1, NDPK2, NDPK3, NDK4, At1g17410; Bacillus subtilis subsp. subtilis str. 168 ndk]: ATP + dCDP = ADP + dCTP
   note: natural substrates
   ids: KEGG R02326; MetaCyc DCDPKIN-RXN; SABIO-RK 422; BRENDA BS358245
- dCTP diphosphatase (EC 3.6.1.12) [Homo sapiens DCTPP1; Mus musculus Dctpp1; Escherichia coli K-12 nudI]; nucleoside-triphosphate phosphatase (EC 3.6.1.15) [Homo sapiens SMPDL3A, DDX20, ENTPD4, ENTPD7, NTPCR; Mus musculus Smpdl3a, Ddx20, Entpd4, Entpd7, Ntpcr; Bacillus subtilis subsp. subtilis str. 168 ygaC]; 8-oxo-dGTP diphosphatase (EC 3.6.1.55) [Escherichia coli K-12 mutT; Arabidopsis thaliana NUDT1; Bacillus subtilis subsp. subtilis str. 168 mutT, ytkD]; nucleoside diphosphate phosphatase (EC 3.6.1.6) [Homo sapiens CANT1, ENTPD4, ENTPD5, ENTPD6; Mus musculus Cant1, Entpd4, Entpd5, Entpd6; Bacillus subtilis subsp. subtilis str. 168 ygaC]; nucleotide diphosphatase (EC 3.6.1.9) [Homo sapiens ASMTL, ENPP1, ENPP3, NUDT15; Mus musculus Enpp1, Enpp3, Nudt15; Saccharomyces cerevisiae S288C NPP1, NPP2, YOR111W; Escherichia coli K-12 yhdE, nudI; Bacillus subtilis subsp. subtilis str. 168 maf]: dCDP + H2O = dCMP + phosphate
   note: natural substrates
   ids: KEGG R01667; MetaCyc RXN-14187; SABIO-RK 482; BRENDA BS384570
- dCTP deaminase (EC 3.5.4.13) [Homo sapiens CDADC1; Mus musculus Cdadc1; Escherichia coli K-12 dcd]: dCTP + H2O = dUTP + NH3
   note: natural substrates
   ids: KEGG R02325; MetaCyc DCTP-DEAM-RXN; BRENDA BR22734
- dCTP diphosphatase (EC 3.6.1.12) [Homo sapiens DCTPP1; Mus musculus Dctpp1; Escherichia coli K-12 nudI]; dUTP diphosphatase (EC 3.6.1.23) [Homo sapiens DUT; Mus musculus Dut; Saccharomyces cerevisiae S288C DUT1; Escherichia coli K-12 dut, nudI; Arabidopsis thaliana DUT; Bacillus subtilis subsp. subtilis str. 168 yncF, yosS]; 8-oxo-dGTP diphosphatase (EC 3.6.1.55) [Escherichia coli K-12 mutT; Arabidopsis thaliana NUDT1; Bacillus subtilis subsp. subtilis str. 168 mutT, ytkD]; (d)CTP diphosphatase (EC 3.6.1.65) [Escherichia coli K-12 nudG]; ATP diphosphatase (EC 3.6.1.8) [Escherichia coli K-12 mazG]; nucleotide diphosphatase (EC 3.6.1.9) [Homo sapiens ASMTL, ENPP1, ENPP3, NUDT15; Mus musculus Enpp1, Enpp3, Nudt15; Saccharomyces cerevisiae S288C NPP1, NPP2, YOR111W; Escherichia coli K-12 yhdE, nudI; Bacillus subtilis subsp. subtilis str. 168 maf]: dCTP + H2O = dCMP + diphosphate
   note: natural substrates
   ids: KEGG R01668; MetaCyc DCTP-PYROPHOSPHATASE-RXN; SABIO-RK 483; BRENDA BR22752
- dCTP deaminase (dUMP-forming) (EC 3.5.4.30): dCTP + 2 H2O = dUMP + diphosphate + NH3
   note: natural substrates
   ids: KEGG R07307; MetaCyc 3.5.4.30-RXN; SABIO-RK 7649; BRENDA BR48302
- dUTP diphosphatase (EC 3.6.1.23) [Homo sapiens DUT; Mus musculus Dut; Saccharomyces cerevisiae S288C DUT1; Escherichia coli K-12 dut, nudI; Arabidopsis thaliana DUT; Bacillus subtilis subsp. subtilis str. 168 yncF, yosS]; ATP diphosphatase (EC 3.6.1.8) [Escherichia coli K-12 mazG]; nucleotide diphosphatase (EC 3.6.1.9) [Homo sapiens ASMTL, ENPP1, ENPP3, NUDT15; Mus musculus Enpp1, Enpp3, Nudt15; Saccharomyces cerevisiae S288C NPP1, NPP2, YOR111W; Escherichia coli K-12 yhdE, nudI; Bacillus subtilis subsp. subtilis str. 168 maf]: dUTP + H2O = dUMP + diphosphate
   note: natural substrates
   ids: KEGG R02100; MetaCyc DUTP-PYROP-RXN; SABIO-RK 365; BRENDA BR22764
- nucleoside-diphosphate kinase (EC 2.7.4.6) [Homo sapiens CMPK2, AK1, AK4, AK5, AK7, AK8, AK9, CMPK1, NME6, NME1, NME2, NME3; Mus musculus Cmpk2, Ak1, Ak4, Ak5, Ak7, Ak8, Ak9, Cmpk1, Nme6, Nme1, Nme2, Nme3; Saccharomyces cerevisiae S288C YNK1; Escherichia coli K-12 ndk; Arabidopsis thaliana NDK1, NDPK2, NDPK3, NDK4, At1g17410; Bacillus subtilis subsp. subtilis str. 168 ndk]: ADP + dUTP = ATP + dUDP
   note: natural substrates
   ids: KEGG R02331; MetaCyc DUDPKIN-RXN; SABIO-RK 421; BRENDA BS387815
- nucleoside-diphosphate kinase (EC 2.7.4.6) [Homo sapiens CMPK2, AK1, AK4, AK5, AK7, AK8, AK9, CMPK1, NME6, NME1, NME2, NME3; Mus musculus Cmpk2, Ak1, Ak4, Ak5, Ak7, Ak8, Ak9, Cmpk1, Nme6, Nme1, Nme2, Nme3; Saccharomyces cerevisiae S288C YNK1; Escherichia coli K-12 ndk; Arabidopsis thaliana NDK1, NDPK2, NDPK3, NDK4, At1g17410; Bacillus subtilis subsp. subtilis str. 168 ndk]: ATP + UDP = ADP + UTP
   note: natural substrates
   ids: KEGG R00156; MetaCyc UDPKIN-RXN; SABIO-RK 199; BRENDA BS358242
-  (EC 3.1.3); alkaline phosphatase (EC 3.1.3.1) [Homo sapiens ALPP, ALPI, ALPG, ALPL; Mus musculus Iap, Alpg, Alpl; Saccharomyces cerevisiae S288C PHO8; Escherichia coli K-12 phoA; Bacillus subtilis subsp. subtilis str. 168 phoB, phoA, phoD]; acid phosphatase (EC 3.1.3.2) [Homo sapiens ACP7, ACP5, ACP1, ACP2, ACP3; Mus musculus Acp7, Acp5, Acp1, Acp2, Acp3; Saccharomyces cerevisiae S288C PHO3, PHO5, PHO11, PHO12, DIA3, LTP1; Escherichia coli K-12 aphA; Arabidopsis thaliana PAP10, PAP11, PAP12, PAP13, PAP15, PAP17, PAP18, PAP19, PAP20, PAP21, PAP22, PAP23]; inositol-phosphate phosphatase (EC 3.1.3.25) [Homo sapiens IMPA1, IMPA2; Mus musculus Impa1, Impa2; Saccharomyces cerevisiae S288C INM1, INM2; Escherichia coli K-12 suhB; Arabidopsis thaliana HISN7, IMPL1, VTC4; Bacillus subtilis subsp. subtilis str. 168 suhB]; 5'-nucleotidase (EC 3.1.3.5) [Homo sapiens NT5C1A, NT5C1B, NT5C3A, NT5C3B, NT5C2, NT5E, ACP3; Mus musculus Nt5c1a, Nt5c1b, Nt5c3a, Nt5c3b, Nt5c2, Nt5e, Acp3; Saccharomyces cerevisiae S288C SMN1; Escherichia coli K-12 nagD, surE, ushA, yjjG, yrfG; Bacillus subtilis subsp. subtilis str. 168 yfkN, suhB, yutF]; 7-methylguanosine nucleotidase (EC 3.1.3.91) [Homo sapiens NT5C3A, NT5C3B, NT5E; Mus musculus Nt5c3a, Nt5c3b, Nt5e; Saccharomyces cerevisiae S288C SMN1]: CMP + H2O = cytidine + phosphate
   note: natural substrates
   ids: KEGG R00511; MetaCyc RXN-14026; SABIO-RK 211; BRENDA BR50761
- uridine/cytidine kinase (EC 2.7.1.48) [Homo sapiens UCK1, UCK2, UCKL1; Mus musculus Uck1, Uck2, Uckl1; Saccharomyces cerevisiae S288C DAS2, URK1; Escherichia coli K-12 udk; Arabidopsis thaliana UKL1, UKL2, UKL3, UKL4, UKL5; Bacillus subtilis subsp. subtilis str. 168 udk]; UMP/CMP kinase (EC 2.7.4.14) [Homo sapiens CMPK2, CMPK1; Mus musculus Cmpk2, Cmpk1; Saccharomyces cerevisiae S288C URA6; Arabidopsis thaliana UMK1, UMK2, UMK3]; (d)CMP kinase (EC 2.7.4.25) [Escherichia coli K-12 cmk; Bacillus subtilis subsp. subtilis str. 168 cmk]; adenylate kinase (EC 2.7.4.3) [Homo sapiens AK1, AK2, AK5, AK6, AK7, AK8; Mus musculus Ak1, Ak2, Ak5, Ak6, Ak7, Ak8; Saccharomyces cerevisiae S288C ADK1, FAP7; Escherichia coli K-12 adk; Arabidopsis thaliana ADK, At5g47840, ADK2, ADK1, At5g35170, At2g39270, AAK6, At3g01820; Bacillus subtilis subsp. subtilis str. 168 adk]; nucleoside-phosphate kinase (EC 2.7.4.4) [Homo sapiens AK1, AK4, AK9; Mus musculus Ak1, Ak4, Ak9]; guanylate kinase (EC 2.7.4.8) [Homo sapiens GUK1; Mus musculus Guk1; Saccharomyces cerevisiae S288C GUK1; Escherichia coli K-12 gmk; Arabidopsis thaliana GK-1, GK-2, GK3; Bacillus subtilis subsp. subtilis str. 168 gmk]: ATP + CMP = ADP + CDP
   note: natural substrates
   ids: KEGG R00512; MetaCyc RXN-11832; SABIO-RK 83; BRENDA BS359742
- dCMP deaminase (EC 3.5.4.12) [Homo sapiens DCTD; Mus musculus Dctd; Saccharomyces cerevisiae S288C DCD1]: dCMP + H2O = dUMP + NH3
   note: natural substrates
   ids: KEGG R01663; MetaCyc DCMP-DEAMINASE-RXN; SABIO-RK 363; BRENDA BR29523
- cytidine deaminase (EC 3.5.4.5) [Homo sapiens CDA; Mus musculus Cda; Saccharomyces cerevisiae S288C CDD1; Escherichia coli K-12 cdd; Arabidopsis thaliana CDA1, CDA2, CDA3, CDA5, CDA6, CDA7, CDA8; Bacillus subtilis subsp. subtilis str. 168 cdd]: cytidine + H2O = uridine + NH3
   note: natural substrates
   ids: KEGG R01878; MetaCyc CYTIDEAM2-RXN; SABIO-RK 89; BRENDA BR22742
- purine nucleosidase (EC 3.2.2.1) [Arabidopsis thaliana NSH3]; uridine nucleosidase (EC 3.2.2.3) [Saccharomyces cerevisiae S288C URH1; Arabidopsis thaliana URH1, URH2]; adenosine nucleosidase (EC 3.2.2.7) [Arabidopsis thaliana NSH3, URH1]; ribosylpyrimidine nucleosidase (EC 3.2.2.8) [Escherichia coli K-12 rihB]: cytidine + H2O = D-ribose + cytosine
   note: natural substrates
   ids: KEGG R02137; MetaCyc RXN0-361; BRENDA BS214504
- cytidine kinase (EC 2.7.1.213); uridine/cytidine kinase (EC 2.7.1.48) [Homo sapiens UCK1, UCK2, UCKL1; Mus musculus Uck1, Uck2, Uckl1; Saccharomyces cerevisiae S288C DAS2, URK1; Escherichia coli K-12 udk; Arabidopsis thaliana UKL1, UKL2, UKL3, UKL4, UKL5; Bacillus subtilis subsp. subtilis str. 168 udk]; broad specificity nucleoside kinase (EC 2.7.1.B20): GTP + cytidine = CMP + GDP
   note: natural substrates
   ids: KEGG R00517; MetaCyc CYTIDINEKIN-RXN; BRENDA BS357586
- adenylate kinase (EC 2.7.4.3) [Homo sapiens AK1, AK2, AK5, AK6, AK7, AK8; Mus musculus Ak1, Ak2, Ak5, Ak6, Ak7, Ak8; Saccharomyces cerevisiae S288C ADK1, FAP7; Escherichia coli K-12 adk; Arabidopsis thaliana ADK, At5g47840, ADK2, ADK1, At5g35170, At2g39270, AAK6, At3g01820; Bacillus subtilis subsp. subtilis str. 168 adk]; nucleoside-diphosphate kinase (EC 2.7.4.6) [Homo sapiens CMPK2, AK1, AK4, AK5, AK7, AK8, AK9, CMPK1, NME6, NME1, NME2, NME3; Mus musculus Cmpk2, Ak1, Ak4, Ak5, Ak7, Ak8, Ak9, Cmpk1, Nme6, Nme1, Nme2, Nme3; Saccharomyces cerevisiae S288C YNK1; Escherichia coli K-12 ndk; Arabidopsis thaliana NDK1, NDPK2, NDPK3, NDK4, At1g17410; Bacillus subtilis subsp. subtilis str. 168 ndk]: ATP + CDP = ADP + CTP
   note: natural substrates
   ids: KEGG R00570; MetaCyc CDPKIN-RXN; SABIO-RK 208; BRENDA BS358244
- purine nucleosidase (EC 3.2.2.1) [Arabidopsis thaliana NSH3]; uridine nucleosidase (EC 3.2.2.3) [Saccharomyces cerevisiae S288C URH1; Arabidopsis thaliana URH1, URH2]; adenosine nucleosidase (EC 3.2.2.7) [Arabidopsis thaliana NSH3, URH1]; ribosylpyrimidine nucleosidase (EC 3.2.2.8) [Escherichia coli K-12 rihB]: uridine + H2O = D-ribose + uracil
   note: natural substrates
   ids: KEGG R01080; MetaCyc URIDINE-NUCLEOSIDASE-RXN; SABIO-RK 472; BRENDA BR32612
- pyrimidine-nucleoside phosphorylase (EC 2.4.2.2) [Escherichia coli K-12 ppnP; Bacillus subtilis subsp. subtilis str. 168 pdp]; uridine phosphorylase (EC 2.4.2.3) [Homo sapiens UPP1, UPP2; Mus musculus Upp1, Upp2; Escherichia coli K-12 udp]; thymidine phosphorylase (EC 2.4.2.4) [Homo sapiens TYMP; Mus musculus Tymp; Escherichia coli K-12 deoA]: uridine + phosphate = uracil + alpha-D-ribose 1-phosphate
   note: natural substrates
   ids: KEGG R01876; MetaCyc URPHOS-RXN; SABIO-RK 204; BRENDA BR47549
- uridine/cytidine kinase (EC 2.7.1.48) [Homo sapiens UCK1, UCK2, UCKL1; Mus musculus Uck1, Uck2, Uckl1; Saccharomyces cerevisiae S288C DAS2, URK1; Escherichia coli K-12 udk; Arabidopsis thaliana UKL1, UKL2, UKL3, UKL4, UKL5; Bacillus subtilis subsp. subtilis str. 168 udk]: GTP + uridine = UMP + GDP
   note: natural substrates
   ids: KEGG R00968; MetaCyc URKI-RXN; BRENDA BS357585
- cytosine deaminase (EC 3.5.4.1) [Saccharomyces cerevisiae S288C FCY1; Escherichia coli K-12 codA]; guanine deaminase (EC 3.5.4.3) [Homo sapiens GDA; Mus musculus Gda; Saccharomyces cerevisiae S288C GUD1; Escherichia coli K-12 guaD; Bacillus subtilis subsp. subtilis str. 168 guaD]: cytosine + H2O = uracil + NH3
   note: natural substrates
   ids: KEGG R00974; MetaCyc CYTDEAM-RXN; BRENDA BR22732
Gene names in square brackets are Swiss-Prot proteins with that EC number.